Proposed model of the type I interferon induction by HIV-1 and HIV-1-infected cells
Blocking Type I Interferon Production: A New Therapeutic Option to Reduce the HIV-1-Induced Immune Activation. Moritz Ries, et al. Clin Dev Immunol. 2012;2012:534929. PMC3235520, F1

Proposed model of the type I interferon induction by HIV-1 and HIV-1-infected cells. Attachment to the CD4 receptor of plasmacytoid dendritic cells (PDC) triggers the HIV-1 uptake into an endosomal compartment. Subsequent acidification releases nucleic acids from lysed virions, preferentially recruits Toll-like receptor (TLR) 7, and activates the MyD88-dependent pathway. Translocation of the interferon response factor (IRF) 7 into the nucleus activates production of type I interferons (IFN). HIV-1 can also infect PDC via interaction with CD4 and the coreceptors. So far, it is unclear whether virions can escape from the endosomal compartment and initiate productive infection. Another pathway of type I interferon production was recently described in the absence of endosomal TLRs, namely, the recognition of HIV-1 RNA via cytosolic pattern recognition receptors (PRR) and IRF3 []. The role of this pathway for the IFN-alpha induction in PDC needs to be further elucidated.

Candidate Homo sapiens genes, from OCR of the figure and alias matching: CD4, PDC, TLR9, TLR7, CXCR4, MYD88, IRF3
